# hydroxycinnamoyl-CoA:anthocyanidin 3,5-diglucoside 5-O-glucoside-6'''-O-hydroxycinnamoyltransferase
KEGG reaction R07883

Equation
Delphinidin 3,5-diglucoside + p-Coumaroyl-CoA <=> Delphinidin 3-O-beta-D-glucoside 5-O-(6-coumaroyl-beta-D-glucoside) + CoA

Compounds
  CoA (C00010, C21H36N7O16P3S)
  p-Coumaroyl-CoA (C00223, C30H42N7O18P3S)
  Delphinidin 3,5-diglucoside (C16312, C27H31O17)
  Delphinidin 3-O-beta-D-glucoside 5-O-(6-coumaroyl-beta-D-glucoside) (C16351, C36H37O19)

Substrate-product pairs
  CoA / p-Coumaroyl-CoA (RC00004)
  Delphinidin 3,5-diglucoside / Delphinidin 3-O-beta-D-glucoside 5-O-(6-coumaroyl-beta-D-glucoside) (RC00041)

Pathways
  Anthocyanin biosynthesis (map00942)

Enzymes
  anthocyanin 5-(6'''-hydroxycinnamoyltransferase) (EC 2.3.1.153)

Orthologs
  anthocyanin 5-aromatic acyltransferase (K12936)
